A human disease entry

Genes:
MICU1 (mitochondrial calcium uptake 1)

This disease is Myopathy with extrapyramidal signs.
KEGG disease H02447
Category: Nervous system disease

Myopathy with extrapyramidal signs (MPXPS) is an autosomal recessive disorder characterized by proximal myopathy, learning difficulties, and a progressive extrapyramidal movement disorder. Mutations in MICU1 have been reported in patients with this disease. MICU1 encodes a regulatory subunit of the Ca2+ uniporter complex in the inner mitochondrial membrane.

Classification:
Human diseases in ICD-11 classification > 08 Diseases of the nervous system > Diseases of neuromuscular junction or muscle > Primary disorders of muscles > 8C73  Mitochondrial myopathies

Cross-references:
ICD-11: 8C73.Y
OMIM: 615673

References:
Logan CV et al. Loss-of-function mutations in MICU1 cause a brain and muscle disorder linked to primary alterations in mitochondrial calcium signaling. Nat Genet 46:188-93 (2014) doi:10.1038/ng.2851
Musa S et al. A Middle Eastern Founder Mutation Expands the Genotypic and Phenotypic Spectrum of Mitochondrial MICU1 Deficiency: A Report of 13 Patients. JIMD Rep 43:79-83 (2019) doi:10.1007/8904_2018_107
